STIM1 (Homo sapiens): relations recorded in Comparative Toxicogenomics Database
Gene-to-gene relations here were derived automatically, often by joining two papers through a shared chemical. They need not mean that one gene acts on the other.

STIM1 changes the state of A2M [PMID 23896426, 24953315]; ABLIM1 [PMID 24953315, 28903495]; ACP1 [PMID 24953315, 28903495]; ADCYAP1R1 [PMID 24953315, 28903495]; ADD1 [PMID 24953315, 28903495]; ADGRB2 [PMID 24953315, 28903495]; ADGRL1 [PMID 24953315, 28903495]; AFF4 [PMID 24953315, 28903495]; AGPAT5 [PMID 24953315, 28903495]; AGT [PMID 23896426, 24953315]; AGTPBP1 [PMID 24953315, 28903495]; AKR1C1 [PMID 24953315, 28903495]; AKR1C2 [PMID 24953315, 28903495]; ALB [PMID 23896426, 24953315]; ALCAM [PMID 24953315, 28903495]; ALG2 [PMID 18439569, 18997320]; ALOX5 [PMID 7577949, 18439569]; ALPP [PMID 16815919, 18439569]; AMN1 [PMID 24953315, 28903495]; ANK2 [PMID 24953315, 28903495]; ANK3 [PMID 24953315, 28903495]; ANKRD12 [PMID 24953315, 28903495]; ANXA2 [PMID 1309948, 2457808, 2844759, 5961668, 6218823, 8107964 and 54 more]; ANXA5 [PMID 11578147, 16076491, 18439569]; AOC1 [PMID 12072962, 18439569].
STIM1 changes the state of AP2A1 [PMID 24953315, 28903495]; AP2B1 [PMID 24953315, 28903495]; APBA2 [PMID 24953315, 28903495]; APCS [PMID 23896426, 24953315]; APLP2 [PMID 24953315, 28903495]; APOA1 [PMID 23896426, 24953315]; APOA2 [PMID 23896426, 24953315]; APP [PMID 24953315, 25673500, 28903495, 31843630]; ARHGAP1 [PMID 24953315, 28903495]; ARHGEF12 [PMID 24953315, 28903495]; ARL1 [PMID 24953315, 28903495]; ARL5A [PMID 24953315, 28903495]; ARMC8 [PMID 24953315, 28903495]; ATF2 [PMID 24953315, 28903495]; ATP2B4 [PMID 24953315, 28903495]; ATP5F1C [PMID 24953315, 28903495]; ATXN2 [PMID 24953315, 28903495]; AUTS2 [PMID 24953315, 28903495]; AZGP1 [PMID 23896426, 24953315]; B3GALNT1 [PMID 24953315, 28903495]; BAG6 [PMID 24953315, 28903495]; BBX [PMID 24953315, 28903495]; BCORL1 [PMID 24953315, 28903495]; BGLAP [PMID 24953315, 31756223]; BID [PMID 18439569, 19284563].
STIM1 changes the state of BLOC1S6 [PMID 24953315, 28903495]; BTBD10 [PMID 24953315, 28903495]; BTBD8 [PMID 24953315, 28903495]; C3 [PMID 23896426, 24953315]; CABYR [PMID 24953315, 28903495]; CACHD1 [PMID 24953315, 28903495]; CADM3 [PMID 24953315, 28903495]; CADPS [PMID 24953315, 28903495]; CALM1 [PMID 1309948, 2457808, 2844759, 5961668, 6122609, 6218823 and 67 more]; CALML5 [PMID 23896426, 24953315]; CAMK2D [PMID 24953315, 28903495]; CAMK2G [PMID 24953315, 28903495]; CAMLG [PMID 24953315, 28903495]; CAPN1 [PMID 18439569, 31398423]; CASP14 [PMID 23896426, 24953315]; CASP3 [PMID 24953315, 29115570, 30738203, 33242459, 35300571, 37397918]; CASP9 [PMID 24953315, 29115570]; CASR [PMID 18439569]; CBLB [PMID 24953315, 28903495]; CCSER2 [PMID 24953315, 28903495]; CD200 [PMID 24953315, 28903495]; CDC16 [PMID 24953315, 28903495]; CDK5R1 [PMID 18242949, 18439569]; CEP57 [PMID 24953315, 28903495]; CHD3 [PMID 24953315, 28903495].
STIM1 changes the state of CHID1 [PMID 24953315, 28903495]; CHL1 [PMID 24953315, 28903495]; CHMP3 [PMID 24953315, 28903495]; CHST11 [PMID 24953315, 28903495]; CLASP2 [PMID 24953315, 28903495]; CLIP2 [PMID 24953315, 28903495]; CLSTN1 [PMID 24953315, 28903495]; CLTA [PMID 24953315, 28903495]; CMC2 [PMID 24953315, 28903495]; COA8 [PMID 24953315, 28903495]; COX20 [PMID 24953315, 28903495]; CP [PMID 15703452, 17242517, 18439569, 23896426, 24953315]; CRACD [PMID 24953315, 28903495]; CRELD1 [PMID 24953315, 28903495]; CSTA [PMID 23896426, 24953315]; CTNND1 [PMID 24953315, 28903495]; DAAM1 [PMID 24953315, 28903495]; DAPK1 [PMID 24953315, 28903495]; DCD [PMID 23896426, 24953315]; DENND5A [PMID 24953315, 28903495]; DERL1 [PMID 24953315, 28903495]; DGUOK [PMID 24953315, 28903495]; DMAC2 [PMID 24953315, 28903495]; DMD [PMID 1309948, 2457808, 2844759, 5961668, 6218823, 8107964 and 52 more]; DMTN [PMID 24953315, 28903495].
STIM1 changes the state of DNAAF9 [PMID 24953315, 28903495]; DSG1 [PMID 23896426, 24953315]; DSP [PMID 23896426, 24953315]; DST [PMID 24953315, 28903495]; EBF3 [PMID 24953315, 28903495]; EEF1D [PMID 24953315, 28903495]; EGLN1 [PMID 24953315, 28903495]; EHBP1 [PMID 24953315, 28903495]; ELAVL2 [PMID 24953315, 28903495]; ELOC [PMID 24953315, 28903495]; EPB41 [PMID 24953315, 28903495]; EPB41L3 [PMID 24953315, 28903495]; EPS15L1 [PMID 24953315, 28903495]; EXOC7 [PMID 24953315, 28903495]; F2 [PMID 23896426, 24953315]; F8 [PMID 11513607, 18439569]; FABP5 [PMID 23896426, 24953315]; FAM131A [PMID 24953315, 28903495]; FAM171B [PMID 24953315, 28903495]; FCHSD2 [PMID 24953315, 28903495]; FER [PMID 24953315, 28903495]; FGFR1OP2 [PMID 24953315, 28903495]; FHL1 [PMID 24953315, 28903495]; FHOD3 [PMID 24953315, 28903495]; FLNA [PMID 24953315, 28903495].
STIM1 changes the state of FLOT2 [PMID 24953315, 28903495]; FLVCR1 [PMID 24953315, 28903495]; FNBP1L [PMID 24953315, 28903495]; FNTA [PMID 24953315, 28903495]; G3BP2 [PMID 24953315, 28903495]; GABBR1 [PMID 15627515, 18439569]; GABBR2 [PMID 15627515, 18439569]; GAPDH [PMID 23896426, 24953315]; GAST [PMID 9277405, 18439569]; GC [PMID 23896426, 24953315]; GMFB [PMID 24953315, 28903495]; GNAS [PMID 24953315, 28903495]; GOLGA4 [PMID 24953315, 28903495]; GPM6B [PMID 24953315, 28903495]; GRIA1 [PMID 24953315, 28903495]; GSK3B [PMID 24953315, 28903495]; GSTA4 [PMID 24953315, 28903495]; HBB [PMID 23896426, 24953315]; HGSNAT [PMID 24953315, 28903495]; HIKESHI [PMID 24953315, 28903495]; HMGCS1 [PMID 24953315, 28903495]; HNRNPC [PMID 24953315, 28903495]; HNRNPD [PMID 24953315, 28903495]; HNRNPM [PMID 24953315, 28903495]; HNRNPR [PMID 24953315, 28903495].
STIM1 changes the state of HP [PMID 23896426, 24953315]; HPX [PMID 23896426, 24953315]; HRAS [PMID 24953315, 28903495]; HRG [PMID 23896426, 24953315]; HRNR [PMID 23896426, 24953315]; HSPH1 [PMID 24953315, 28903495]; IARS1 [PMID 24953315, 28903495]; IDI1 [PMID 24953315, 28903495]; IGF2BP2 [PMID 24953315, 28903495]; IGH [PMID 23896426, 24953315]; IGHA1 [PMID 23896426, 24953315]; IGHG4 [PMID 23896426, 24953315]; IGHM [PMID 23896426, 24953315]; IGKV3-20 [PMID 23896426, 24953315]; IGKV3D-15 [PMID 23896426, 24953315]; IL1B [PMID 18439569, 21320518]; IL2 [PMID 18439569, 21320518]; INIP [PMID 24953315, 28903495]; INPP4A [PMID 24953315, 28903495]; ISCU [PMID 24953315, 28903495]; ITGB1BP2 [PMID 18439569, 23184943]; ITIH1 [PMID 16768462, 18439569]; ITIH2 [PMID 16768462, 18439569]; ITIH4 [PMID 23896426, 24953315]; JCHAIN [PMID 23896426, 24953315].
STIM1 changes the state of JUP [PMID 23896426, 24953315]; KDM1A [PMID 24953315, 28903495]; KHDRBS3 [PMID 24953315, 28903495]; KIAA1191 [PMID 24953315, 28903495]; KIDINS220 [PMID 24953315, 28903495]; KIF21A [PMID 24953315, 28903495]; KIF2A [PMID 24953315, 28903495]; KIF5C [PMID 24953315, 28903495]; KMT2E [PMID 24953315, 28903495]; KMT5B [PMID 24953315, 28903495]; KNG1 [PMID 23896426, 24953315]; KRT1 [PMID 23896426, 24953315]; KRT10 [PMID 23896426, 24953315]; KRT14 [PMID 23896426, 24953315]; KRT15 [PMID 23896426, 24953315]; KRT16 [PMID 23896426, 24953315]; KRT17 [PMID 23896426, 24953315]; KRT2 [PMID 23896426, 24953315]; KRT5 [PMID 23896426, 24953315]; KRT6B [PMID 23896426, 24953315]; KRT6C [PMID 23896426, 24953315]; KRT9 [PMID 23896426, 24953315]; KYAT3 [PMID 24953315, 28903495]; LCORL [PMID 24953315, 28903495]; LHPP [PMID 24953315, 28903495].
STIM1 changes the state of LIFR [PMID 24953315, 28903495]; LIMCH1 [PMID 24953315, 28903495]; LRRC27 [PMID 24953315, 28903495]; LRRFIP2 [PMID 24953315, 28903495]; LRRN3 [PMID 24953315, 28903495]; LSS [PMID 24953315, 28903495]; MACIR [PMID 24953315, 28903495]; MAGI1 [PMID 24953315, 28903495]; MAP4 [PMID 24953315, 28903495]; MAP4K4 [PMID 24953315, 28903495]; MARCHF7 [PMID 24953315, 28903495]; MARCO [PMID 18439569, 18836211]; MARK3 [PMID 24953315, 28903495]; MARK4 [PMID 24953315, 28903495]; MAST1 [PMID 24953315, 28903495]; MATR3 [PMID 24953315, 28903495]; MAZ [PMID 24953315, 28903495]; MECP2 [PMID 24953315, 28903495]; MED10 [PMID 24953315, 28903495]; MED31 [PMID 24953315, 28903495]; MEGF8 [PMID 24953315, 28903495]; METTL26 [PMID 24953315, 28903495]; METTL5 [PMID 24953315, 28903495]; MFF [PMID 24953315, 28903495]; MGP [PMID 18369157, 18439569].
STIM1 changes the state of MIR9-1HG [PMID 24953315, 28903495]; MLH1 [PMID 24953315, 28903495]; MME [PMID 24953315, 25673500]; MMP2 [PMID 18439569, 22314268]; MMP24 [PMID 24953315, 28903495]; MMP9 [PMID 18439569, 22314268]; MOB4 [PMID 24953315, 28903495]; MRPS11 [PMID 24953315, 28903495]; MRPS18C [PMID 24953315, 28903495]; MSI1 [PMID 24953315, 28903495]; MSL1 [PMID 24953315, 28903495]; MTA1 [PMID 24953315, 28903495]; MTDH [PMID 24953315, 28903495]; MTIF3 [PMID 24953315, 28903495]; MXRA7 [PMID 24953315, 28903495]; MYL6 [PMID 1309948, 1930128, 2457808, 2844759, 5961668, 6218823 and 53 more]; NCDN [PMID 24953315, 28903495]; NCKAP1 [PMID 24953315, 28903495]; NCOA1 [PMID 24953315, 28903495]; NEDD4L [PMID 24953315, 28903495]; NENF [PMID 24953315, 28903495]; NEO1 [PMID 24953315, 28903495]; NEPRO [PMID 24953315, 28903495]; NLGN2 [PMID 24953315, 28903495]; NLGN3 [PMID 24953315, 28903495].
STIM1 changes the state of NOVA1 [PMID 24953315, 28903495]; NPR2 [PMID 24953315, 28903495]; NRCAM [PMID 24953315, 28903495]; NREP [PMID 24953315, 28903495]; NRXN1 [PMID 24953315, 28903495]; NRXN2 [PMID 24953315, 28903495]; NRXN3 [PMID 24953315, 28903495]; NT5C2 [PMID 24953315, 28903495]; NTRK2 [PMID 24953315, 28903495]; OCLN [PMID 11054866, 18439569]; OCRL [PMID 24953315, 28903495]; OLA1 [PMID 24953315, 28903495]; ORC4 [PMID 24953315, 28903495]; ORM1 [PMID 23896426, 24953315]; ORM2 [PMID 23896426, 24953315]; OS9 [PMID 24953315, 28903495]; OSBPL9 [PMID 24953315, 28903495]; OXR1 [PMID 24953315, 28903495]; PAFAH1B1 [PMID 24953315, 28903495]; PAPOLA [PMID 24953315, 28903495]; PAQR3 [PMID 24953315, 28903495]; PARP1 [PMID 24953315, 29115570]; PCDH19 [PMID 18439569, 18469813]; PCM1 [PMID 24953315, 28903495]; PDCD4 [PMID 24953315, 28903495].
STIM1 changes the state of PDE9A [PMID 24953315, 28903495]; PI4KB [PMID 24953315, 28903495]; PIGX [PMID 24953315, 28903495]; PIP [PMID 23896426, 24953315]; PITHD1 [PMID 24953315, 28903495]; PKIA [PMID 24953315, 28903495]; PLGRKT [PMID 24953315, 28903495]; PLXNB2 [PMID 24953315, 28903495]; PNISR [PMID 24953315, 28903495]; POLDIP3 [PMID 24953315, 28903495]; POSTN [PMID 24953315, 28903495]; PPP2R3C [PMID 24953315, 28903495]; PPP2R5C [PMID 24953315, 28903495]; PPP6C [PMID 24953315, 28903495]; PREPL [PMID 24953315, 28903495]; PRL [PMID 6197504, 18439569, 24953315, 32004626]; PRLR [PMID 6197504, 18439569]; PRMT9 [PMID 24953315, 28903495]; PSMA5 [PMID 24953315, 28903495]; PSMB7 [PMID 24953315, 28903495]; PSMD13 [PMID 24953315, 28903495]; PTK2 [PMID 10640419, 11054866, 18439569, 24953315, 28903495, 29803841 and 1 more]; PTPMT1 [PMID 24953315, 28903495]; PTPRF [PMID 24953315, 28903495]; PTS [PMID 24953315, 28903495].
STIM1 changes the state of PUF60 [PMID 24953315, 28903495]; PZP [PMID 23896426, 24953315]; R3HDM2 [PMID 24953315, 28903495]; RAB1A [PMID 24953315, 28903495]; RAB30 [PMID 24953315, 28903495]; RAB3GAP1 [PMID 24953315, 28903495]; RAD23B [PMID 24953315, 28903495]; RALGDS [PMID 24953315, 28903495]; RALGPS1 [PMID 24953315, 28903495]; RAN [PMID 24953315, 28903495]; RAP1B [PMID 24953315, 28903495]; RBM12 [PMID 24953315, 28903495]; RBM26 [PMID 24953315, 28903495]; RBM5 [PMID 24953315, 28903495]; RBM6 [PMID 24953315, 28903495]; RFX3 [PMID 24953315, 28903495]; RLIG1 [PMID 24953315, 28903495]; RNF146 [PMID 24953315, 28903495]; RNF38 [PMID 24953315, 28903495]; RNMT [PMID 24953315, 28903495]; RPRD2 [PMID 24953315, 28903495]; RPS6KA2 [PMID 24953315, 28903495]; RPS6KL1 [PMID 24953315, 28903495]; RSPRY1 [PMID 24953315, 28903495]; RTN4 [PMID 24953315, 28903495].
STIM1 changes the state of RUFY1 [PMID 24953315, 28903495]; RUNX1T1 [PMID 24953315, 28903495]; RYR1 [PMID 15381065, 15628869, 18439569]; S100A13 [PMID 16766622, 18439569]; S100A2 [PMID 17239974, 18439569]; S100A8 [PMID 17050004, 18439569]; S100A9 [PMID 17050004, 18439569, 23896426, 24953315]; SAP30BP [PMID 24953315, 28903495]; SAT2 [PMID 24953315, 28903495]; SBF1 [PMID 24953315, 28903495]; SCG3 [PMID 24953315, 28903495]; SDHC [PMID 24953315, 28903495]; SEC31A [PMID 24953315, 28903495]; SELENOP [PMID 23896426, 24953315]; SEMA6A [PMID 24953315, 28903495]; SERPINA1 [PMID 23896426, 24953315]; SERPINA3 [PMID 23896426, 24953315]; SERPINB3 [PMID 23896426, 24953315]; SEZ6L [PMID 24953315, 28903495]; SFXN1 [PMID 24953315, 28903495]; SH3KBP1 [PMID 24953315, 28903495]; SHC3 [PMID 24953315, 28903495]; SHKBP1 [PMID 24953315, 28903495]; SKA2 [PMID 24953315, 28903495]; SMIM7 [PMID 24953315, 28903495].
STIM1 changes the state of SMPD4 [PMID 24953315, 28903495]; SMR3B [PMID 23896426, 24953315]; SNAP25 [PMID 1309948, 2457808, 2844759, 5961668, 6218823, 7641683 and 73 more]; SNRPA1 [PMID 24953315, 28903495]; SNW1 [PMID 24953315, 28903495]; SOD1 [PMID 18439569]; SPATS2L [PMID 24953315, 28903495]; SPTAN1 [PMID 24953315, 28903495]; SQSTM1 [PMID 24953315, 28903495]; SS18L1 [PMID 24953315, 28903495]; ST8SIA2 [PMID 24953315, 28903495]; STARD3NL [PMID 24953315, 28903495]; STAU2 [PMID 24953315, 28903495]; SUGT1 [PMID 18439569, 23184943]; SYNE2 [PMID 24953315, 28903495]; TAC1 [PMID 24953315, 28903495]; TACC2 [PMID 24953315, 28903495]; TAF2 [PMID 24953315, 28903495]; TAGLN3 [PMID 24953315, 28903495]; TBC1D7 [PMID 24953315, 28903495]; TCF12 [PMID 24953315, 28903495]; TCP1 [PMID 24953315, 28903495]; TERF1 [PMID 24953315, 28903495]; TF [PMID 15703452, 21792595, 23896426, 24953315]; TIA1 [PMID 24953315, 28903495].
STIM1 changes the state of TJP1 [PMID 11054866, 18439569]; TM7SF3 [PMID 24953315, 28903495]; TM9SF3 [PMID 24953315, 28903495]; TMEM14A [PMID 24953315, 28903495]; TMEM263 [PMID 24953315, 28903495]; TMEM9B [PMID 24953315, 28903495]; TMOD2 [PMID 1309948, 2457808, 2844759, 5961668, 6218823, 8107964 and 52 more]; TNFAIP6 [PMID 16768462, 18439569]; TNK2 [PMID 24953315, 28903495]; TNNC1 [PMID 1309948, 2457808, 2844759, 5961668, 6218823, 8107964 and 52 more]; TPD52L2 [PMID 24953315, 28903495]; TRAK2 [PMID 24953315, 28903495]; TRAPPC12 [PMID 24953315, 28903495]; TRIM16 [PMID 24953315, 28903495]; TSC2 [PMID 24953315, 28903495]; TSG101 [PMID 24953315, 28903495]; TSPAN5 [PMID 24953315, 28903495]; TTL [PMID 24953315, 28903495]; U2AF1 [PMID 24953315, 28903495]; UBE2B [PMID 24953315, 28903495]; UBE2J2 [PMID 24953315, 28903495]; UBE2K [PMID 24953315, 28903495]; UBE2Q2 [PMID 24953315, 28903495]; UBE2R2 [PMID 24953315, 28903495]; UBE2V1 [PMID 24953315, 28903495].
STIM1 changes the state of UBFD1 [PMID 24953315, 28903495]; UMOD [PMID 18439569, 35263610]; UPF3A [PMID 24953315, 28903495]; UQCRB [PMID 24953315, 28903495]; USP10 [PMID 24953315, 28903495]; USP12 [PMID 24953315, 28903495]; USP32 [PMID 24953315, 28903495]; VAV2 [PMID 24953315, 28903495]; VCAN [PMID 24953315, 28903495]; VEGFA [PMID 16336962, 17293873, 19230644, 23216836, 24953315, 28903495]; WIPI2 [PMID 24953315, 28903495]; WNK1 [PMID 24953315, 28903495]; WNT5A [PMID 18439569, 24658506]; WRAP73 [PMID 24953315, 28903495]; YBX1 [PMID 24953315, 28903495]; ZC3H7A [PMID 24953315, 28903495]; ZCCHC17 [PMID 24953315, 28903495]; ZFAND1 [PMID 24953315, 28903495]; ZFAND3 [PMID 24953315, 28903495]; ZFAND5 [PMID 24953315, 28903495]; ZFAND6 [PMID 24953315, 28903495]; ZFYVE27 [PMID 24953315, 28903495]; ZIM2 [PMID 24953315, 28903495]; ZMIZ1 [PMID 24953315, 28903495].
STIM1 controls production of Ca ++ [PMID 18439569].
STIM1 has its expression controlled by INS [PMID 28628672].
STIM1 is affected by 3-isobutyl-1-methyl-7H-xanthine [PMID 28628672]; Aflatoxin B2 alpha [PMID 30157460]; Aroclor 1254 [PMID 16934159]; Bisphenol B [PMID 34186270]; FR900359 [PMID 37730182]; N(alpha)-methyl-L-tryptophan [PMID 31054353]; acrolein [PMID 32699268, 32845096]; alpha-pinene [PMID 32699268]; aristolochic acid A [PMID 33212167]; benzatropine [PMID 34122009]; benzo[a]pyrene [PMID 27863410, 27901495]; bisphenol A [PMID 28628672]; bisphenol F [PMID 28628672, 34186270]; caffeine [PMID 35688186]; clozapine [PMID 34122009]; dexamethasone [PMID 28628672]; doxorubicin [PMID 29803840]; ethanol [PMID 22119170, 26033013]; gold molecular entity [PMID 34973136]; indometacin [PMID 28628672]; ionomycin [PMID 18439569]; ivermectin [PMID 32959892]; lead(0) [PMID 28903495]; ozone [PMID 32699268, 32845096]; paracetamol [PMID 29067470, 33387578].
STIM1 is affected by ribonucleotide; sunitinib [PMID 31533062]; thapsigargin [PMID 18439569]; titanium dioxide [PMID 34973136]; usnic acid [PMID 25870318]; volatile organic compound [PMID 32699268].
STIM1 is in a complex with ATP2A3; ORAI1.